Pathway figure: IL-27 induction by C
Paper: Emerging IL-12 family cytokines in the fight against fungal infections. Aiysha Thompson, et al. Cytokine. 2018 Nov;111:398-407. PMC6299256, Fig. 3
Text mining of the figure suggests these Homo sapiens genes: IFNAR1, IFNAR2, STAT2, STAT1, TLR7, NOD2, MYD88

Caption: IL-27 induction by C. parapsilosis. (A) C. parapsilosis engages cell surface receptors on BMDM. (B) C. parapsilosis is phagocytosed and TLR7/MyD88 and NOD2 signaling is activated resulting in the induction of nuclear translocation of IFN-β. (C) IFN-β signals through IFNAR1/2-STAT1/2 pathway to (D) induce IL-27 .
